Gzma (MGI:MGI:109266)
Organism: Mus musculus
Type: Gene Ontology causal activity model

Annotated activities:
- Gzma acts causally upstream of or within response to bacterium [expression pattern: PMID 23012479]
- Gzma has serine-type peptidase activity [direct assay: PMID 16618603, PMID 35482418]
Other statements:
- Gzma (located in extracellular region) [direct assay: PMID 35482418]